Curated chemical-gene interactions, Comparative Toxicogenomics Database
Organism: organism not stated

Interactions in context:
- the compound binds to and results in increased activity of ADRA2A protein (PMID 14999075, 18552703)

Effects on cell and tissue processes:
- the compound results in decreased chemical synaptic transmission, in Heart (PMID 3006469)
- Yohimbine inhibits the reaction [the compound results in decreased chemical synaptic transmission], in Heart (PMID 3006469)
- the compound results in decreased regulation of blood pressure, in Cardiovascular System (PMID 6998487)
- the compound results in decreased regulation of heart rate, in Cardiovascular System (PMID 6998487)

Compound: Guanfacine (MeSH D016316)
